Febrile seizures
KEGG disease H00783
Category: Nervous system disease

Febrile seizures (FS), or febrile convulsions (FEB), are acute symptomatic seizures that occur in response to fever and represent the most common form of childhood seizures. Generalized epilepsy with febrile seizures plus (GEFSP) is a familial epilepsy syndrome with a spectrum of phenotypes including FS. Severe epilepsy phenotypes such as Dravet syndrome (SMEI) have also been described within GEFS+ families. A significant genetic component exists for susceptibility to FS and GEFS+. Extensive genetic studies have shown that at least ten loci are responsible for FS. Furthermore, mutations in the voltage-gated sodium channel subunit genes (SCN1A, SCN2A and SCN1B) and the GABA(A) receptor subunit genes (GABRG2 and GABRD) have been identified in GEFS+.

Genes:
* (FEB2) HCN2 (hyperpolarization activated cyclic nucleotide gated potassium and sodium channel 2)
* (FEB3) SCN1A (sodium voltage-gated channel alpha subunit 1)
* (FEB4) ADGRV1 (adhesion G protein-coupled receptor V1)
* (FEB8) GABRG2 (gamma-aminobutyric acid type A receptor subunit gamma2)
* (FEB11) CPA6 (carboxypeptidase A6)

Pathways:
* Retrograde endocannabinoid signaling (hsa04723)
* GABAergic synapse (hsa04727)
* Dopaminergic synapse (hsa04728)
* Neuroactive ligand signaling (hsa04082)
* Neuroactive ligand-receptor interaction (hsa04080)

Networks:
* Neuroactive ligand signaling (nt06544)

Subgroups:
* Febrile convulsions
* Generalized epilepsy with febrile seizure plus
* Dravet syndrome/ Severe myoclonic epilepsy in infancy

Classification:
* Human diseases in ICD-11 classification > 08 Diseases of the nervous system > Epilepsy or seizures > 8A63  Seizure due to acute causes
* Pathway-based classification of diseases > Cellular process > nt06544  Neuroactive ligand signaling

Cross-references:
* ICD-11: 8A63.0
* MeSH: D003294
* OMIM: 121210 602477 604403 604352 607681 614418

References:
* Piro RM et al. Evaluation of candidate genes from orphan FEB and GEFS+ loci by analysis of human brain gene expression atlases. PLoS One 6:e23149 (2011) doi:10.1371/journal.pone.0023149
* Nakayama J. Progress in searching for the febrile seizure susceptibility genes. Brain Dev 31:359-65 (2009) doi:10.1016/j.braindev.2008.11.014
* Nakamura Y et al. Novel HCN2 mutation contributes to febrile seizures by shifting the channel's kinetics in a temperature-dependent manner. PLoS One 8:e80376 (2013) PMID:24324597 [HCN2]
* Mantegazza M et al. Identification of an Nav1.1 sodium channel (SCN1A) loss-of-function mutation associated with familial simple febrile seizures. Proc Natl Acad Sci U S A 102:18177-82 (2005) PMID:16326807 [SCN1A]
* Han JY et al. Identification of Missense ADGRV1 Mutation as a Candidate Genetic Cause of Familial Febrile Seizure 4. Children (Basel) 7:144 (2020) PMID:32962041 [ADGRV1]
* Boillot M et al. Novel GABRG2 mutations cause familial febrile seizures. Neurol Genet 1:e35 (2015) PMID:27066572 [GABRG2]
* Salzmann A et al. Carboxypeptidase A6 gene (CPA6) mutations in a recessive familial form of febrile seizures and temporal lobe epilepsy and in sporadic temporal lobe epilepsy. Hum Mutat 33:124-35 (2012) PMID:21922598 [CPA6]
